Organism: Chloroherpeton thalassium ATCC 35110
Source: RegPrecise 3
Regulator type: RNA regulatory element
Size: 2 genes in 1 operons
Method: comparative genomics reconstruction; positions are relative to the first gene's start codon

Regulated operons:
Operon metK-achY
  Element: GACATCCCCATTATC... at -186 (score 47.1)
  metK (Ctha_1913): S-adenosylmethionine synthetase (EC 2.5.1.6)
  achY (Ctha_1914): Adenosylhomocysteinase (EC 3.3.1.1)

Regulon: SAM-Chlorobi regulon
Biological process: Methionine metabolism
Regulator family: RF01724
Regulog: SAM-Chlorobi - Chlorobiales
